A KEGG ortholog group

## Pathways
- MAPK signaling pathway - fly (map04013)
- Apoptosis - fly (map04214)
- Apoptosis - multiple species (map04215)
- Hippo signaling pathway - fly (map04391)

Name of this ortholog: wengen
KEGG ortholog K16679
Symbol: WGN

## Genes in model organisms
- Drosophila melanogaster (fruit fly): wgn

## References
- Kauppila S et al. Eiger and its receptor, Wengen, comprise a TNF-like system in Drosophila. Oncogene 22:4860-7 (2003) doi:10.1038/sj.onc.1206715
